A lipid-related gene of Mus musculus (LIPID MAPS Proteome Database).

GO function: nucleic acid binding (IEA); nucleotide binding (IEA); phosphatidylinositol-4,5-bisphosphate 5-phosphatase activity (IMP); phosphatidylinositol phosphate 5-phosphatase activity (IMP)
GO process: inositol phosphate dephosphorylation (IMP); learning (IMP); neurotransmitter transport (IMP); phosphatidylinositol dephosphorylation (IMP); phosphatidylinositol-mediated signaling (TAS); phosphatidylinositol metabolic process (IMP); positive regulation of synaptic vesicle recycling (TAS); synaptic vesicle endocytosis (IMP); synaptic vesicle priming (IMP); synaptic vesicle transport (IMP); synaptic vesicle uncoating (IMP)
GO component: clathrin coat (TAS); membrane coat (IDA)
Domains: Domain of unknown function DUF1866; Endonuclease/exonuclease/phosphatase; Inositol polyphosphate-related phosphatase; Nucleotide-binding alpha-beta plait domain; RNA recognition motif domain; SAC domain

Name of this entry: Synj1, synaptojanin 1 (Mus musculus).